MNXR120763: reaction in the MetaNetX namespace

Reaction: C33-phthiodiolenone A + H(+) + NADPH = C33-phthiodiolone A + NADP(+)
Mass and charge balanced.
Compounds:
- C33-phthiodiolenone A (MNXM164633; metacycM:CPD-18637), C33H64O3, charge 0, SMILES CCCCCCCCCCCCCCCCCCCCC[C@@H](O)C[C@H](O)CCC/C=C(\C)C(=O)CC
- H(+) (MNXM1; mnx:PROTON), H, charge 1, SMILES [H+]
- NADPH (MNXM738702; chebi:57783), C21H26N7O17P3, charge -4, SMILES NC(=O)C1=CN([C@@H]2O[C@H](COP(=O)([O-])OP(=O)([O-])OC[C@H]3O[C@@H](N4C=NC5=C4N=CN=C5N)[C@H](OP(=O)([O-])[O-])[C@@H]3O)[C@@H](O)[C@H]2O)C=CC1
- C33-phthiodiolone A (MNXM164634; metacycM:CPD-18629), C33H66O3, charge 0, SMILES CCCCCCCCCCCCCCCCCCCCC[C@@H](O)C[C@H](O)CCCC[C@H](C)C(=O)CC
- NADP(+) (MNXM5; chebi:58349), C21H25N7O17P3, charge -3, SMILES NC(=O)C1=CC=C[N+]([C@@H]2O[C@H](COP(=O)([O-])OP(=O)([O-])OC[C@H]3O[C@@H](N4C=NC5=C4N=CN=C5N)[C@H](OP(=O)([O-])[O-])[C@@H]3O)[C@@H](O)[C@H]2O)=C1
EC numbers: 1.1.1.M10

The same reaction in each source database:
- MetaCyc RXN-17231: C33-phthiodiolone A + NADP+ <= C33-phthiodiolenone A + NADPH + H+
- ModelSEED rxn48184: NADP + 9,11-dihydroxy-4-methyldotriacontan-3-one = NADPH + H+ + (4E)-9,11-dihydroxy-4-methyldotriacont-4-en-3-one
